RPTOR (regulatory associated protein of MTOR complex 1)
Homo sapiens, CollecTRI2

Regulator class: candidate transcription cofactor
Content: signed links from curated resources and from text mining of abstracts (ExTRI2); counts in brackets are statements of an increase or a decrease

Activated targets (84):
- MYB (MYB proto-oncogene, transcription factor): ExTRI2; PMID 29206103
- SLC27A2 (solute carrier family 27 member 2): ExTRI2; PMID 35691593
- EIF4EBP1 (eukaryotic translation initiation factor 4E binding protein 1): ExTRI2 (5 up, 0 down); PMID 22442136, 16715128, 21307192, 21071439, 12747827, 31277692, 27551516, 18068336
- PRKCD (protein kinase C delta): ExTRI2; PMID 19632318
- FASN (fatty acid synthase): ExTRI2 (2 up, 0 down); PMID 35691593, 32791090
- ICOS (inducible T cell costimulator): ExTRI2; PMID 29884702
- CCR7 (C-C motif chemokine receptor 7): ExTRI2; PMID 23212520
- IBSP (integrin binding sialoprotein): ExTRI2; PMID 26090674
- BGLAP (bone gamma-carboxyglutamate protein): ExTRI2; PMID 26090674
- UBASH3B (ubiquitin associated and SH3 domain containing B): ExTRI2; PMID 18570873
- CD14 (CD14 molecule): ExTRI2; PMID 31563324
- TCF7L2 (transcription factor 7 like 2): ExTRI2; PMID 30914432
- PTEN (phosphatase and tensin homolog): ExTRI2; PMID 22184110
- PTHLH (parathyroid hormone like hormone): ExTRI2; PMID 30745310
- CSF1R (colony stimulating factor 1 receptor): ExTRI2; PMID 30665937
- ODC1 (ornithine decarboxylase 1): ExTRI2 (3 up, 0 down); PMID 30972602, 30314695
- PRKCZ (protein kinase C zeta): ExTRI2; PMID 32087218
- GCG (glucagon): ExTRI2; PMID 37480416
- MTTP (microsomal triglyceride transfer protein): ExTRI2; PMID 35691593
- CCND3 (cyclin D3): ExTRI2; PMID 21396933
- RPS6KA1 (ribosomal protein S6 kinase A1): ExTRI2; PMID 26348909
- TLR4 (toll like receptor 4): ExTRI2; PMID 22015781
- IL10 (interleukin 10): ExTRI2; PMID 37124481
- CGN (cingulin): ExTRI2; PMID 29961810
- IL6 (interleukin 6): ExTRI2; PMID 30082707
- DNMT3A (DNA methyltransferase 3 alpha): ExTRI2; PMID 28598424
- PPARGC1A (PPARG coactivator 1 alpha): ExTRI2; PMID 23497627, 38014236
- IL4 (interleukin 4): ExTRI2; PMID 36983043
- CACNA1S (calcium voltage-gated channel subunit alpha1 S): ExTRI2; PMID 25431931
- NOX4 (NADPH oxidase 4): ExTRI2; PMID 29491408
- UCP1 (uncoupling protein 1): ExTRI2; PMID 27018708
- DGAT1 (diacylglycerol O-acyltransferase 1): ExTRI2; PMID 35691593
- RICTOR (RPTOR independent companion of MTOR complex 2): ExTRI2; PMID 22125071, 25751060
- URB1 (URB1 ribosome biogenesis factor): ExTRI2 (4 up, 0 down); PMID 31886628
- NFE2L2 (NFE2 like bZIP transcription factor 2): ExTRI2; PMID 27611085
- SLC2A3 (solute carrier family 2 member 3): ExTRI2; PMID 26086828
- TP53 (tumor protein p53): ExTRI2; PMID 33040459
- CASP1 (caspase 1): ExTRI2; PMID 26119735
- SGK1 (serum/glucocorticoid regulated kinase 1): ExTRI2; PMID 18570873
- CCR9 (C-C motif chemokine receptor 9): ExTRI2; PMID 27402696
- FGF21 (fibroblast growth factor 21): ExTRI2; PMID 37124481
- CDKN1A (cyclin dependent kinase inhibitor 1A): ExTRI2; PMID 21396933
- PDX1 (pancreatic and duodenal homeobox 1): ExTRI2 (2 up, 0 down); PMID 37423392
- DSPP (dentin sialophosphoprotein): ExTRI2; PMID 21763898
- FN1 (fibronectin 1): ExTRI2; PMID 30640966
- DCTN6 (dynactin subunit 6): ExTRI2; PMID 18570873
- IGFBP1 (insulin like growth factor binding protein 1): ExTRI2; PMID 25957086
- CTSH (cathepsin H): ExTRI2; PMID 27913303
- APOB (apolipoprotein B): ExTRI2; PMID 35691593
- ORC1 (origin recognition complex subunit 1): ExTRI2; PMID 29857052, 31010381
- DGAT2 (diacylglycerol O-acyltransferase 2): ExTRI2; PMID 35691593
- CTNNB1 (catenin beta 1): ExTRI2; PMID 23212520, 25043657
- CCNA2 (cyclin A2): ExTRI2 (3 up, 0 down); PMID 31886628
- HIF1A (hypoxia inducible factor 1 subunit alpha): ExTRI2 (3 up, 0 down); PMID 18945681, 25333702, 32039630, 22184110
- VEGFA (vascular endothelial growth factor A): ExTRI2 (3 up, 1 down); PMID 21252047, 21886838, 19018001, 32039630
- TRPC6 (transient receptor potential cation channel subfamily C member 6): ExTRI2; PMID 25393730
- COL1A2 (collagen type I alpha 2 chain): ExTRI2; PMID 23761672
- DBI (diazepam binding inhibitor, acyl-CoA binding protein): ExTRI2; PMID 35691593
- CDKN2A (cyclin dependent kinase inhibitor 2A): ExTRI2; PMID 28888905
- PLIN1 (perilipin 1): ExTRI2; PMID 31840569
- ARHGDIB (Rho GDP dissociation inhibitor beta): ExTRI2 (3 up, 0 down); PMID 21518140
- CD207 (CD207 molecule): ExTRI2; PMID 23212520
- MAPK8 (mitogen-activated protein kinase 8): ExTRI2; PMID 23696882
- INS (insulin): ExTRI2; PMID 34862201
- GPHA2 (glycoprotein hormone subunit alpha 2): ExTRI2; PMID 25333702
- AHSG (alpha 2-HS glycoprotein): ExTRI2; PMID 37124481
- NGF (nerve growth factor): ExTRI2; PMID 30229399
- SLC2A1 (solute carrier family 2 member 1): ExTRI2 (2 up, 0 down); PMID 17301289, 17179228
- PTGS2 (prostaglandin-endoperoxide synthase 2): ExTRI2 (3 up, 0 down); PMID 30082707, 30232001, 31378107, 23646189
- PFKFB3 (6-phosphofructo-2-kinase/fructose-2,6-biphosphatase 3): ExTRI2; PMID 28082200
- NPY (neuropeptide Y): ExTRI2; PMID 26159924
- ACTA1 (actin alpha 1, skeletal muscle): ExTRI2; PMID 30640966
- PLA2G4A (phospholipase A2 group IVA): ExTRI2; PMID 23646189
- TNF (tumor necrosis factor): ExTRI2 (2 up, 1 down); PMID 34478760, 29800814, 18523362
- AGRP (agouti related neuropeptide): ExTRI2; PMID 26159924
- TNFSF11 (TNF superfamily member 11): ExTRI2; PMID 15005344
- IL13 (interleukin 13): ExTRI2; PMID 28717211
- CDH1 (cadherin 1): ExTRI2 (2 up, 0 down); PMID 23212520, 24571487, 25043657
- CEBPA (CCAAT enhancer binding protein alpha): ExTRI2; PMID 27257602
- PDCD1 (programmed cell death 1): ExTRI2; PMID 29884702
- ALPL (alkaline phosphatase, biomineralization associated): ExTRI2; PMID 26090674
- IL23A (interleukin 23 subunit alpha): ExTRI2; PMID 30082707
- TAS2R63P (taste 2 receptor member 63, pseudogene): ExTRI2; PMID 31978326
- IL1B (interleukin 1 beta): ExTRI2; PMID 26119735

Repressed targets (46):
- RNF130 (ring finger protein 130): ExTRI2; PMID 25431931
- RAC1 (Rac family small GTPase 1): ExTRI2 (1 up, 1 down); PMID 23759924, 29961810
- CRTC2 (CREB regulated transcription coactivator 2): ExTRI2; PMID 37407703
- RPS6KB1 (ribosomal protein S6 kinase B1): ExTRI2 (4 up, 5 down); PMID 27006450, 19145465, 18270303, 12150925, 20980833, 27018708, 22442136, 15809305 and 6 more
- NKX2-5 (NK2 homeobox 5): ExTRI2; PMID 28287249
- CEBPB (CCAAT enhancer binding protein beta): ExTRI2; PMID 32439909
- IL25 (interleukin 25): ExTRI2 (1 up, 1 down); PMID 28717211
- RUNX2 (RUNX family transcription factor 2): ExTRI2; PMID 28686577, 26090674
- TSLP (thymic stromal lymphopoietin): ExTRI2; PMID 36983043
- SLC1A2 (solute carrier family 1 member 2): ExTRI2; PMID 24108520
- SNAI1 (snail family transcriptional repressor 1): ExTRI2 (1 up, 1 down); PMID 24571487, 31142514
- CD274 (CD274 molecule): ExTRI2 (1 up, 1 down); PMID 28627635, 31316145
- ETV1 (ETS variant transcription factor 1): ExTRI2; PMID 32439909
- SP7 (Sp7 transcription factor): ExTRI2; PMID 26090674
- SPARC (secreted protein acidic and cysteine rich): ExTRI2; PMID 28315487
- ADIPOQ (adiponectin, C1Q and collagen domain containing): ExTRI2 (1 up, 1 down); PMID 27257602, 37124481
- NPPB (natriuretic peptide B): ExTRI2; PMID 32154868
- MTOR (mechanistic target of rapamycin kinase): ExTRI2 (5 up, 7 down); PMID 12150925, 37749558, 20980833, 35505413, 18439900, 26344902, 24662833, 29445291 and 4 more
- COL2A1 (collagen type II alpha 1 chain): ExTRI2; PMID 27025692
- CASP3 (caspase 3): ExTRI2; PMID 34707661
- EIF4EBP2 (eukaryotic translation initiation factor 4E binding protein 2): ExTRI2; PMID 31825840
- OGG1 (8-oxoguanine DNA glycosylase): ExTRI2 (1 up, 1 down); PMID 27611085
- VIM (vimentin): ExTRI2 (1 up, 1 down); PMID 24571487, 25149531, 29961810, 25043657
- ACAN (aggrecan): ExTRI2; PMID 27025692
- GDF15 (growth differentiation factor 15): ExTRI2; PMID 30318117
- BCL2 (BCL2 apoptosis regulator): ExTRI2; PMID 23712032
- TSPAN12 (tetraspanin 12): ExTRI2; PMID 32439909
- AKT1 (AKT serine/threonine kinase 1): ExTRI2 (0 up, 9 down); PMID 19018001, 26743335, 20512842, 19620286, 25582201, 28888905, 18270303, 19372546 and 1 more
- PKM (pyruvate kinase M1/2): ExTRI2; PMID 32386023
- MAPK1 (mitogen-activated protein kinase 1): ExTRI2; PMID 20512842
- MAP1LC3A (microtubule associated protein 1 light chain 3 alpha): ExTRI2; PMID 25044116
- TWIST1 (twist family bHLH transcription factor 1): ExTRI2; PMID 24571487
- ZEB2 (zinc finger E-box binding homeobox 2): ExTRI2; PMID 24571487
- SOX9 (SRY-box transcription factor 9): ExTRI2 (0 up, 2 down); PMID 27025692
- NTS (neurotensin): ExTRI2; PMID 21508335
- PPP1R12A (protein phosphatase 1 regulatory subunit 12A): ExTRI2; PMID 36152680
- EIF4E (eukaryotic translation initiation factor 4E): ExTRI2; PMID 17724079
- EPAS1 (endothelial PAS domain protein 1): ExTRI2; PMID 27025692, 32039630
- MAPK14 (mitogen-activated protein kinase 14): ExTRI2 (0 up, 2 down); PMID 10713096
- MAFB (MAF bZIP transcription factor B): ExTRI2; PMID 32439909
- CCN2 (cellular communication network factor 2): ExTRI2 (1 up, 2 down); PMID 26371948, 27284727
- CDH2 (cadherin 2): ExTRI2 (0 up, 2 down); PMID 24571487, 25149531, 25043657
- IRS1 (insulin receptor substrate 1): ExTRI2 (3 up, 3 down); PMID 21852229, 28831455, 16354680, 20203102, 16914728
- PNPLA2 (patatin like domain 2, triacylglycerol lipase): ExTRI2; PMID 20068142
- PHLPP2 (PH domain and leucine rich repeat protein phosphatase 2): ExTRI2; PMID 26743335
- BCL2L11 (BCL2 like 11): ExTRI2; PMID 31901727

Targets with no sign in the literature, given a positive sign by the database's default rules (15):
- AKT1S1 (AKT1 substrate 1): ExTRI2; PMID 18030348
- BMAL1 (basic helix-loop-helix ARNT like 1): ExTRI2; PMID 27285754
- CCND1 (cyclin D1): ExTRI2; PMID 27546592
- CCT5 (chaperonin containing TCP1 subunit 5): ExTRI2; PMID 37353110
- DLK1 (delta like non-canonical Notch ligand 1): ExTRI2; PMID 37463107
- DMD (dystrophin): ExTRI2; PMID 20008564
- EED (embryonic ectoderm development): ExTRI2; PMID 35940555
- EOMES (eomesodermin): ExTRI2; PMID 30451838
- FLG (filaggrin): ExTRI2; PMID 27913303
- FOXO1 (forkhead box O1): ExTRI2; PMID 29724916
- HBG1 (hemoglobin subunit gamma 1): ExTRI2; PMID 25849663
- POMC (proopiomelanocortin): ExTRI2; PMID 31420305
- PTGES (prostaglandin E synthase): ExTRI2; PMID 31378107
- RHEB (Ras homolog, mTORC1 binding): ExTRI2; PMID 14684181
- TBX21 (T-box transcription factor 21): ExTRI2; PMID 30451838
